Organism: Parabacteroides distasonis (strain ATCC 8503 / DSM 20701 / CIP 104284 / JCM 5825 / NCTC 11152)

Sub-pathway: pyridoxine 5'-phosphate from D-erythrose 4-phosphate
Step 3 of 5: Phosphoserine aminotransferase, gene serC (BDI_0505), UniProt A6L9B7, EC 2.6.1.52
  O-phospho-L-serine + 2-oxoglutarate = 3-phosphooxypyruvate + L-glutamate [RHEA:14329]
  4-(phosphooxy)-L-threonine + 2-oxoglutarate = (R)-3-hydroxy-2-oxo-4-phosphooxybutanoate + L-glutamate [RHEA:16573]
  Cofactors: pyridoxal 5'-phosphate
  Location: Cytoplasm
  Function: Catalyzes the reversible conversion of 3-phosphohydroxypyruvate to phosphoserine and of 3-hydroxy-2-oxo-4-phosphonooxybutanoate to phosphohydroxythreonine.
  Evidence for the pathway: by sequence model
Step 5 of 5: Pyridoxine 5'-phosphate synthase, gene pdxJ (BDI_1545), UniProt A6LC86, EC 2.6.99.2
  3-amino-2-oxopropyl phosphate + 1-deoxy-D-xylulose 5-phosphate = pyridoxine 5'-phosphate + phosphate + 2 H2O + H(+) [RHEA:15265]
  Location: Cytoplasm
  Evidence for the pathway: by sequence model

Pathway: pyridoxine 5'-phosphate biosynthesis (cofactor biosynthesis) in Parabacteroides distasonis (strain ATCC 8503 / DSM 20701 / CIP 104284 / JCM 5825 / NCTC 11152).
